Curated chemical-gene interactions, Comparative Toxicogenomics Database
Organism: Rattus norvegicus

Interactions in context:
- the compound inhibits the reaction [Oleylethanolamide results in increased phosphorylation of MAPK1 protein] (PMID 16269455)
- the compound inhibits the reaction [Oleylethanolamide results in increased phosphorylation of MAPK3 protein] (PMID 16269455)

Compound: GW2974 (MeSH C506645)
